E 4031
Danio rerio, Comparative Toxicogenomics Database, MeSH C063968

Interactions in context:
- E 4031 binds to and results in decreased activity of KCNH2 protein (PMID 14678746)
